Caption: Model for ethylene signal transduction. Signal output from the ethylene receptors diverges to regulate the CTR1/EIN2/EIN3 and AHP/ARR pathways. ETR1 is shown here as a representative ethylene receptor that has histidine kinase activity. Ethylene responses may be dependent on an individual pathway or have varying contributions from both pathways
Paper: A role for two‐component signaling elements in the Arabidopsis growth recovery response to ethylene. Brad M. Binder, et al. Plant Direct. 2018 May;2(5):e00058. PMC6508545, F5
Pathway figure: Model for ethylene signal transduction
